Pathway figure: Interferon Control of Human Coronavirus Infection and Viral Evasion: Mechanistic Insights and Implications for Antiviral Drug and Vaccine Development
Paper: Interferon Control of Human Coronavirus Infection and Viral Evasion: Mechanistic Insights and Implications for Antiviral Drug and Vaccine Development. Xuesen Zhao, et al. J Mol Biol. 2022 Mar 30;434(6):167438-167438. PMC8721920, F1
Text mining of the figure suggests these Homo sapiens genes: MYD88, TLR8, TLR7, TBK1, IRF7, IRF3, MAVS, TANK, JAK1, IRF9, IFNAR1, TYK2, STAT2, STAT1, IFIT3, IFIT2, IFIT1, CD74, CH25H, LY6E, BST2, CGAS, USP18, IFNAR2, OAS1, OAS2

Caption: Mechanism of innate immune activation and control of viral infection. Recognition of viral RNA by cytoplasmic RIG-I-like receptors or endosomal TLRs activates signaling cascades leading to the production of IFNs, inflammatory cytokines and chemokines. IFNs bind to their specific receptors to activate JAK-STAT signaling pathway to induce the expression of hundreds of ISGs. While many of ISGs encode proteins that regulate innate immune response, some of them directly inhibit distinct steps of viral replication. Genetic evidence of innate immunity genes affecting COVID-19 severity was revealed in a GWAS report with hits in IFNAR2, TYK2 and OAS1 (RAF, risk allele frequency in the UK Biobank) as well as in studies that discovered at least 3.5% of patients with life-threatening COVID-19 carry rare loss-of-function (LOF) genetic variants in innate immunity genes (TLR3, TLR7, IRF7, IRF3, IFNAR1 and IFNAR2). These genes impair the type I and II IFN response to SARS-COVID-2 and are marked with a red cross. See text for further interpretation.
